# Vascular smooth muscle cells
Organism: Homo sapiens
Source: Exocarta, tissue

Members (4):
CANX, CD63, MFGE8, TSG101